methylone
Mus musculus, Comparative Toxicogenomics Database, MeSH C400939

Effects on cell and tissue processes:
- methylone affects alcohol biosynthetic process, in Hepatocytes, Cells, Cultured, Extracellular Space (PMID 31494693)
- [methylone affects alcohol biosynthetic process] which results in decreased secretion of 2-ethylhexanol, in Hepatocytes, Cells, Cultured, Extracellular Space (PMID 31494693)
- methylone affects alkane biosynthetic process, in Hepatocytes, Cells, Cultured, Extracellular Space (PMID 31494693)
- [methylone affects alkane biosynthetic process] which results in decreased abundance of n-dodecane, in Hepatocytes, Cells, Cultured, Extracellular Space (PMID 31494693)
- methylone affects alkene biosynthetic process, in Hepatocytes, Cells, Cultured, Extracellular Space (PMID 31494693)
- methylone affects amino acid biosynthetic process, in Hepatocytes, Cells, Cultured (PMID 31494693)
- [methylone affects amino acid biosynthetic process] which results in increased abundance of Aspartic Acid, in Hepatocytes, Cells, Cultured (PMID 31494693)
- [methylone affects amino acid biosynthetic process] which results in increased abundance of Cysteine, in Hepatocytes, Cells, Cultured (PMID 31494693)
- [methylone affects amino acid biosynthetic process] which results in increased abundance of Glutamic Acid, in Hepatocytes, Cells, Cultured (PMID 31494693)
- [methylone affects amino acid biosynthetic process] which results in increased abundance of Phenylalanine, in Hepatocytes, Cells, Cultured (PMID 31494693)
- [methylone affects amino acid biosynthetic process] which results in increased abundance of Threonine, in Hepatocytes, Cells, Cultured (PMID 31494693)
- [methylone affects amino acid biosynthetic process] which results in increased abundance of Tyrosine, in Hepatocytes, Cells, Cultured (PMID 31494693)
- methylone results in increased aspartate biosynthetic process, in Hepatocytes, Cells, Cultured (PMID 31494693)
- methylone results in increased cysteine biosynthetic process, in Hepatocytes, Cells, Cultured (PMID 31494693)
- methylone results in increased formaldehyde biosynthetic process, in Hepatocytes, Cells, Cultured (PMID 31494693)
- [methylone results in increased formaldehyde biosynthetic process] which results in increased secretion of Formaldehyde, in Hepatocytes, Cells, Cultured, Extracellular Space (PMID 31494693)
- methylone results in increased fumarate metabolic process, in Hepatocytes, Cells, Cultured (PMID 31494693)
- [methylone results in increased fumarate metabolic process] which results in increased abundance of fumaric acid, in Hepatocytes, Cells, Cultured (PMID 31494693)
- methylone results in increased glutamate biosynthetic process, in Hepatocytes, Cells, Cultured (PMID 31494693)
- methylone results in increased glyoxal biosynthetic process, in Hepatocytes, Cells, Cultured (PMID 31494693)
- [methylone results in increased glyoxal biosynthetic process] which results in increased secretion of Glyoxal, in Hepatocytes, Cells, Cultured, Extracellular Space (PMID 31494693)
- methylone affects ketone biosynthetic process, in Hepatocytes, Cells, Cultured, Extracellular Space (PMID 31494693)
- [methylone affects ketone biosynthetic process] which results in increased secretion of acetophenone, in Hepatocytes, Cells, Cultured, Extracellular Space (PMID 31494693)
- methylone results in increased lactate biosynthetic process, in Hepatocytes, Cells, Cultured (PMID 31494693)
- methylone results in increased L-phenylalanine biosynthetic process, in Hepatocytes, Cells, Cultured (PMID 31494693)
- methylone results in increased malate metabolic process, in Hepatocytes, Cells, Cultured (PMID 31494693)
- [methylone results in increased malate metabolic process] which results in increased abundance of malic acid, in Hepatocytes, Cells, Cultured (PMID 31494693)
- methylone affects organic acid biosynthetic process, in Hepatocytes, Cells, Cultured (PMID 31494693)
- [methylone affects organic acid biosynthetic process] which results in increased abundance of fumaric acid, in Hepatocytes, Cells, Cultured (PMID 31494693)
- [methylone affects organic acid biosynthetic process] which results in increased abundance of Lactic Acid, in Hepatocytes, Cells, Cultured (PMID 31494693)
- [methylone affects organic acid biosynthetic process] which results in increased abundance of malic acid, in Hepatocytes, Cells, Cultured (PMID 31494693)
- methylone results in increased threonine biosynthetic process, in Hepatocytes, Cells, Cultured (PMID 31494693)
- methylone results in increased tyrosine biosynthetic process, in Hepatocytes, Cells, Cultured (PMID 31494693)
